# hydroxycinnamoyl-CoA:anthocyanidin 3,5-diglucoside 5-O-glucoside-6'''-O-hydroxycinnamoyltransferase
KEGG reaction R07882

Equation:
Cyanidin 3,5-O-diglucoside + p-Coumaroyl-CoA <=> Cyanidin 3-O-beta-D-glucoside 5-O-(6-coumaroyl-beta-D-glucoside) + CoA

Compounds:
* CoA (C00010, C21H36N7O16P3S)
* p-Coumaroyl-CoA (C00223, C30H42N7O18P3S)
* Cyanidin 3,5-O-diglucoside (C08639, C27H31O16)
* Cyanidin 3-O-beta-D-glucoside 5-O-(6-coumaroyl-beta-D-glucoside) (C16350, C36H37O18)

Substrate-product pairs:
* CoA / p-Coumaroyl-CoA (RC00004)
* Cyanidin 3,5-O-diglucoside / Cyanidin 3-O-beta-D-glucoside 5-O-(6-coumaroyl-beta-D-glucoside) (RC00041)

Pathways:
* Anthocyanin biosynthesis (map00942)

Enzymes:
* anthocyanin 5-(6'''-hydroxycinnamoyltransferase) (EC 2.3.1.153)

Orthologs:
* anthocyanin 5-aromatic acyltransferase (K12936)
